Pathway figure: Identified mechanisms of molecular resistance to anti-TNF therapy in IBD patients
Paper: Personalizing Treatment in IBD: Hype or Reality in 2020? Can We Predict Response to Anti-TNF?. Raja Atreya, et al. Front Med (Lausanne). 2020;7:517. PMC7492550, F1
Possible Homo sapiens genes, matched automatically to the figure's text: IL23R, OSM, IL7R, CD14

Caption: Overview of identified mechanisms of molecular resistance to anti-TNF therapy in IBD patients. (1) Cellular composition of IgG plasma cells, inflammatory mononuclear phagocytes, activated T cells, and stromal cells (GIMATS module). (2) Excessive IL-23 production by CD14+ gut macrophages drive expansion of apoptosis-resistant IL23R+TNFR2+ T cells. (3) Overexpression of intestinal oncostatin M (OSM). (4) Overexpression of T cell derived IL-22BP. (5) Heightened expression of the IL-7R dependent signaling pathway that specifically regulates effector T cell homing to the gut by controlling alpha4 and beta7 integrin expression.
